MAE1 (SGD:S000001512)
Organism: Saccharomyces cerevisiae S288C
Type: Gene Ontology causal activity model

Annotated activities:
- MAE1 has malic enzyme activity [direct assay: PMID 9603875]
- MAE1 acts in amino acid metabolic process [mutant phenotype: PMID 9603875]
Other statements:
- MAE1 (located in mitochondrion) [high throughput direct assay: PMID 14576278]